Myo-inositol degradation into acetyl-CoA in Listeria innocua serovar 6a (strain ATCC BAA-680 / CLIP 11262)

Class: Polyol metabolism

Sub-pathway: acetyl-CoA from myo-inositol
Step 3 of 7: 3D-(3,5/4)-trihydroxycyclohexane-1,2-dione hydrolase, gene iolD (lin0404), UniProt Q92EQ4, EC 3.7.1.22
  3D-3,5/4-trihydroxycyclohexane-1,2-dione + H2O = 5-deoxy-D-glucuronate + H(+) [RHEA:25836]
  Cofactors: Mg(2+), thiamine diphosphate
  Function: Involved in the cleavage of the C1-C2 bond of 3D-(3,5/4)-trihydroxycyclohexane-1,2-dione (THcHDO) to yield 5-deoxy-glucuronate (5DG).
  Evidence for the pathway: by sequence model
Step 4 of 7: 5-deoxy-glucuronate isomerase, gene iolB (lin0402), UniProt Q92EQ6, EC 5.3.1.30
  5-deoxy-D-glucuronate = 5-dehydro-2-deoxy-D-gluconate [RHEA:25840]
  Function: Involved in the isomerization of 5-deoxy-glucuronate (5DG) to 5-dehydro-2-deoxy-D-gluconate (DKG or 2-deoxy-5-keto-D-gluconate).
  Evidence for the pathway: by sequence model
Step 5 of 7: 5-dehydro-2-deoxygluconokinase, gene iolC (lin0403), UniProt Q92EQ5, EC 2.7.1.92
  5-dehydro-2-deoxy-D-gluconate + ATP = 6-phospho-5-dehydro-2-deoxy-D-gluconate + ADP + H(+) [RHEA:13497]
  Evidence for the pathway: by sequence model
Step 7 of 7: Malonate-semialdehyde dehydrogenase, gene iolA (lin0401), UniProt Q92EQ7, EC 1.2.1.27
  3-oxopropanoate + NAD(+) + CoA + H2O => hydrogencarbonate + acetyl-CoA + NADH + H(+) [RHEA:76615]
  2-methyl-3-oxopropanoate + NAD(+) + CoA + H2O => propanoyl-CoA + hydrogencarbonate + NADH + H(+) [RHEA:20804]
  Evidence for the pathway: by sequence model
